# CAMKK2
Type: protein
Organism: Homo sapiens
Identifier: Q96RR4
Protein name: Calcium/calmodulin-dependent protein kinase kinase 2

Curated causal relations that act on it:
CALM1 (Calmodulin-1) up-regulates CAMKK2 by binding.
  Evidence (PMID 9822657; Homo sapiens): The ca2+-calmodulin-dependent protein kinase (cam kinase) cascade includes three kinases: cam-kinase kinase (camkk);and the cam kinases camki and camkiv, which are phosphorylated and activated by camkk.

CALM2 (Calmodulin-2) up-regulates CAMKK2 by binding.
  Evidence (PMID 9822657; Homo sapiens, T-lymphocyte, brain): The ca2+-calmodulin-dependent protein kinase (cam kinase) cascade includes three kinases: cam-kinase kinase (camkk);and the cam kinases camki and camkiv, which are phosphorylated and activated by camkk.

CALM3 (Calmodulin-3) up-regulates CAMKK2 by binding.
  Evidence (PMID 9822657; Homo sapiens): The ca2+-calmodulin-dependent protein kinase (cam kinase) cascade includes three kinases: cam-kinase kinase (camkk);and the cam kinases camki and camkiv, which are phosphorylated and activated by camkk.

CAMKK2 (Calcium/calmodulin-dependent protein kinase kinase 2) up-regulates CAMKK2 by phosphorylation at Thr483 (KHIPSLAtVILVKTM).
  Evidence (PMID 22778263; Homo sapiens): It has been proposed that a major consequence of relief from autoinhibition is autophosphorylation of thr-482, a post-translational change that likely contributes to the increased autonomous activity of camkk2

CDK5 (Cyclin-dependent kinase 5) down-regulates CAMKK2 by phosphorylation at Ser129 (ICPSLPYsPVSSPQS), Ser137 (PVSSPQSsPRLPRRP), Ser133 (LPYSPVSsPQSSPRL).
  Evidence (PMID 22778263; Homo sapiens): Cdk5 and gsk3 phosphorylate ser-129, ser-133, and ser-137. Mutation of ser-129, ser-133, and ser-137 increases autonomous activity with little change in ca2 /cam-dependent activity.

DAPK1 (Death-associated protein kinase 1) down-regulates CAMKK2 by phosphorylation at Ser511 (RREERSLsAPGNLLT).
  Evidence (PMID 15209507; Homo sapiens, neuron, brain): Dapk phosphorylates camkk. S511 was identified as the phosphorylation site . a potential mechanism of action was identified on the basis of the location of s511 near the cam recognition domain of camkk and demonstrated by attenuation of cam-stimulated camkk autophosphorylation after dapk phosphorylation.

GSK3A (Glycogen synthase kinase-3 alpha) down-regulates CAMKK2 by phosphorylation at Ser133 (LPYSPVSsPQSSPRL), Ser129 (ICPSLPYsPVSSPQS), Ser137 (PVSSPQSsPRLPRRP).
  Evidence (PMID 22778263; Homo sapiens): Cdk5 and gsk3 phosphorylate ser-129, ser-133, and ser-137. Mutation of ser-129, ser-133, and ser-137 increases autonomous activity with little change in ca2 /cam-dependent activity.

GSK3B (Glycogen synthase kinase-3 beta) down-regulates CAMKK2 by phosphorylation at Ser133 (LPYSPVSsPQSSPRL), Ser129 (ICPSLPYsPVSSPQS), Ser137 (PVSSPQSsPRLPRRP).
  Evidence (PMID 22778263; Homo sapiens): Cdk5 and gsk3 phosphorylate ser-129, ser-133, and ser-137. Mutation of ser-129, ser-133, and ser-137 increases autonomous activity with little change in ca2 /cam-dependent activity.

PKA (protein family: PRKACA, PRKACG, PRKACB) down-regulates the activity of CAMKK2 by phosphorylation at Ser100 (HLSGRKLsLQERSQG), Ser511 (RREERSLsAPGNLLT), Ser495 (KTMIRKRsFGNPFEG).
  Evidence (PMID 32913128; Chlorocebus aethiops, COS-7 cell): Here we show that stimulation of cAMP-dependent protein kinase A (PKA) signaling in cells inactivates CaMKK2 by phosphorylation of three conserved serine residues.

PKA (protein family: PRKACA, PRKACG, PRKACB) down-regulates CAMKK2 by phosphorylation at Ser495 (KTMIRKRsFGNPFEG), Ser511 (RREERSLsAPGNLLT), Ser100 (HLSGRKLsLQERSQG).
  Evidence (PMID 22778263; Homo sapiens): Pka phosphorylates ser-100, ser-495, and ser-511the camp/pka pathway can inhibit camkk2 activity

DAPK1 (Death-associated protein kinase 1) acts, with unknown effect, on CAMKK2 by phosphorylation at Ser511 (RREERSLsAPGNLLT).
  Evidence (PMID 15209507; Homo sapiens, neuron, brain): Dapk phosphorylates camkks511 was identified as the phosphorylation site